Reaction: Ibuprofen-R + ATP + CoA = Ibuprofen-CoA-R form + diphosphate + AMP
Not balanced or not checked.
Compounds:
- Ibuprofen-R (MNXM1093221; biggM:ibup__R)
- ATP (MNXM3; chebi:30616), C10H12N5O13P3, charge -4, SMILES NC1=NC=NC2=C1N=CN2[C@@H]1O[C@H](COP(=O)([O-])OP(=O)([O-])OP(=O)([O-])[O-])[C@@H](O)[C@H]1O
- CoA (MNXM727276; chebi:57287), C21H32N7O16P3S, charge -4, SMILES CC(C)(COP(=O)([O-])OP(=O)([O-])OC[C@H]1O[C@@H](N2C=NC3=C2N=CN=C3N)[C@H](O)[C@@H]1OP(=O)([O-])[O-])[C@@H](O)C(=O)NCCC(=O)NCCS
- Ibuprofen-CoA-R form (MNXM1093223; biggM:ibupcoa__R)
- diphosphate (MNXM11; chebi:33019), HO7P2, charge -3, SMILES [H]OP(=O)([O-])OP(=O)([O-])[O-]
- AMP (MNXM728294; chebi:456215), C10H12N5O7P, charge -2, SMILES NC1=NC=NC2=C1N=CN2[C@@H]1O[C@H](COP(=O)([O-])[O-])[C@@H](O)[C@H]1O

The same reaction in each source database:
- BiGG: AMP C10H12N5O7P + Diphosphate + Ibuprofen-CoA-R form = ATP C10H12N5O13P3 + Coenzyme A + Ibuprofen-R

Names: Thioesterification of ibuprofen R in hepatocytes

Source identifiers: BiGG IBUP_RASCL1hep
MetaNetX MNXR158954
